Camta1 (MGI:MGI:2140230)
Organism: Mus musculus
Type: Gene Ontology causal activity model

Annotated activities:
- Camta1 acts causally upstream of or within neuromuscular process controlling balance [mutant phenotype: PMID 25049392]
- Camta1 has sequence-specific DNA binding [direct assay: PMID 25049392]